Acetyl-CoA biosynthesis in Campylobacter hominis (strain ATCC BAA-381 / DSM 21671 / CCUG 45161 / LMG 19568 / NCTC 13146 / CH001A)

Class: Metabolic intermediate biosynthesis

Sub-pathway: acetyl-CoA from acetate
Step 1 of 2: Acetate kinase, gene ackA (CHAB381_1162), UniProt A7I2H6, EC 2.7.2.1
  acetate + ATP = acetyl phosphate + ADP [RHEA:11352]
  Cofactors: Mg(2+), Mn(2+)
  Location: Cytoplasm
  Function: Catalyzes the formation of acetyl phosphate from acetate and ATP. Can also catalyze the reverse reaction.
  Evidence for the pathway: by sequence model
